# phospholipid:diacylglycerol acyltransferase
EC 2.3.1.158
Class: Transferases > Acyltransferases > Transferring groups other than aminoacyl groups
Systematic name: phospholipid:1,2-diacyl-sn-glycerol O-acyltransferase
Also called: PDAT

Reaction:
* phospholipid + 1,2-diacyl-sn-glycerol = lysophospholipid + triacylglycerol

Reactions in KEGG:
* Phospholipid + 1,2-Diacyl-sn-glycerol <=> Lysophospholipid + Triacylglycerol (R05333)

Substrates:
* phospholipid; 1,2-diacyl-sn-glycerol

Products:
* lysophospholipid; triacylglycerol

Pathways:
* Glycerolipid metabolism (map00561)
* Metabolic pathways (map01100)

Comment:
* This enzyme differs from EC 2.3.1.20, diacylglycerol O-acyltransferase, by synthesising triacylglycerol using an acyl-CoA-independent mechanism. The specificity of the enzyme for the acyl group in the phospholipid varies with species, e.g., the enzyme from castor bean (Ricinus communis) preferentially incorporates vernoloyl (12,13-epoxyoctadec-9-enoyl) groups into triacylglycerol, whereas that from the hawk's beard (Crepis palaestina) incorporates both ricinoleoyl (12-hydroxyoctadec-9-enoyl) and vernoloyl groups. The enzyme from the yeast Saccharomyces cerevisiae specifically transfers acyl groups from the sn-2 position of the phospholipid to diacylglycerol, thus forming an sn-1-lysophospholipid.

Orthologs:
* phospholipid:diacylglycerol acyltransferase (K00679): budding yeast LRO1; Arabidopsis AT3G44830, PDAT

History:
* EC 2.3.1.158 created 2001

References:
* Dahlqvist A et al. Phospholipid:diacylglycerol acyltransferase: an enzyme that catalyzes the acyl-CoA-independent formation of triacylglycerol in yeast and plants. Proc Natl Acad Sci U S A 97:6487-92 (2000) PMID:10829075
